Pathway figure: Application across species of a one health approach to liquid sample handling for respiratory based -omics analysis
Paper: Application across species of a one health approach to liquid sample handling for respiratory based -omics analysis. Anna E. Karagianni, et al. Sci Rep. 2021;11:14292. PMC8275668, F6
Text mining of the figure suggests these Homo sapiens genes: C1QB, HRG, C1QC, B2M, SFTPA1, CALR, ARF3, ARFIP2, ARF4, SFTPD, CFB, HK1, TXN, CFP, AFM, MUC5AC, CMPK1, CDH2
Text mining of the figure suggests these Mus musculus genes: C1qb, Hrg, Cd1, C1qc, B2m, Sftpa1, Calr, Arf3, Arfip2, Arf4, Sftpd, Naip3, Cfb, Hk1, Cfp, Afm, Muc5ac, Cmpk1, Cdh2

Caption: Pathway analysis identifies networks comprising immune-related proteins. Detected proteins are involved in “Cellular Function” and “Maintenance”, “Humoral Immune response” and “Inflammatory Response”. The network is displayed graphically as nodes (proteins) and edges (the biological relationships between nodes). Analysis was performed by the Ingenuity Pathway Analysis software (IPA Spring 2021 release, https://www.qiagenbioinformatics.com/products/ingenuity-pathway-analysis).
